# aspyridone synthetase trans-acting enoyl reductase
KEGG ortholog K15385
Symbol: APDC

Functional classification:
  KEGG Orthology (KO) > Brite Hierarchies > Protein families: metabolism > Polyketide biosynthesis proteins
  Polyketide biosynthesis proteins > Polyketide synthase (PKS) > PKS-NRPS hybrid > Fungal type (trans-ER, iterative) > Aspyridone synthetase

References:
  Bergmann S et al. Genomics-driven discovery of PKS-NRPS hybrid metabolites from Aspergillus nidulans. Nat Chem Biol 3:213-7 (2007) PMID:17369821
